One subsystem of iIS312_Epimastigote, a genome-scale metabolic model of Trypanosoma cruzi Dm28c: 6 reactions and 6 genes.

reaction | equation | compartment | EC | gene rule | PMID
Homoserine kinase | ATP C10H12N5O13P3 + L-Homoserine -> ADP C10H12N5O10P2 + H+ + O-Phospho-L-homoserine | cytosol | 2.7.1.39 | TCDM_02119 | -
Threonine synthase | H2O + O-Phospho-L-homoserine -> Phosphate + L-Threonine | cytosol | 4.2.3.1 | TCDM_05925 | -
Threonyl-tRNA synthetase | ATP C10H12N5O13P3 + L-Threonine + TRNA(Thr) -> AMP C10H12N5O7P + Diphosphate + L-Threonyl-tRNA(Thr) | cytosol | 6.1.1.3 | TCDM_08438 | -
Seryl-tRNA synthetase | ATP C10H12N5O13P3 + L-Serine + TRNA(Ser) -> AMP C10H12N5O7P + Diphosphate + L-Seryl-tRNA(Ser) | cytosol | 6.1.1.11 | TCDM_00585 | -
Glycine-cleavage complex | Glycine + H+ + Lipoylprotein -> S Aminomethyldihydrolipoylprotein + CO2 | cytosol | 1.4.4.2 | TCDM_10005 | -
Glycyl-tRNA synthetase | ATP C10H12N5O13P3 + Glycine + TRNA(Gly) -> AMP C10H12N5O7P + Glycyl-tRNA(Gly) + Diphosphate | cytosol | 6.1.1.14 | TCDM_07596 | -

Genes: TCDM_05925, TCDM_02119, TCDM_00585, TCDM_10005, TCDM_08438, TCDM_07596

Subsystem: *Glycine, serine and threonine metabolism